Identification of significant genes in non-small cell lung cancer by bioinformatics analyses
Identification of significant genes in non-small cell lung cancer by bioinformatics analyses. Xia Ye, et al. Transl Cancer Res. 2020 Jul;9(7):4330-4340. PMC8799091, F5

Re-analysis of 11 selected genes by Kyoto Encyclopedia of Gene and Genome pathway enrichment. Three genes (VWF, SPP1, and HMMR) were significantly enriched in the ECM-receptor interaction pathway. Three genes (VWF, ANGPT1, and SPP1) were significantly enriched in the PI3K-Akt signaling pathway.

Candidate Homo sapiens genes, from OCR of the figure and alias matching: BCR, CD19, SYK, PTEN, BAD, RHO, NEB, FRK, MCL1, MYB, CYC1
